Reactions of a pathway with the enzymes measured for them
1. NADP+ + Cholesterol <-> H+ + NADPH + Cholesta-5,7-dien-3beta-ol
   7-dehydrocholesterol reductase (EC 1.3.1.21): Homo sapiens DHCR7 (Q9UBM7)
   inhibitors (-): 1,4-Bis-(2-chlorobenzylaminomethyl)cyclohexane; 4-(2-(4-(4-Cinnamyl)piperazine-7-yl)ethyl)-benzoic acid; Triparanol
2. NADP+ + Cholesterol <-> H+ + NADPH + Desmosterol
3. NAD+ + Cholesterol <-> NADH + H+ + Cholesta-5,7-dien-3beta-ol
4. H+ + NADPH + O2 + Cholesterol <-> H2O + NADP+ + Cholesterol-5beta,6beta-epoxide
5. H+ + NADPH + O2 + Cholesterol <-> H2O + NADP+ + Cholesterol-5alpha,6beta-epoxide
6. H+ + NADPH + O2 + 5-Cholestene <-> H2O + NADP+ + 5,6beta-Epoxy-5beta-cholestane
7. H+ + NADPH + 5-Cholestene <-> H2O + NADP+ + 5,6beta-Epoxy-5alpha-cholestane
8. CTP + 2-C-Methyl-D-erythritol 4-phosphate <-> Diphosphate + 4-(Cytidine 5'-diphospho)-2-C-methyl-D-erythritol
   2-C-methyl-D-erythritol 4-phosphate cytidylyltransferase (EC 2.7.7.60): Arabidopsis thaliana; Escherichia coli ispD (Q46893), ispD (Q8FEJ5), ispD (Q8X7Y4)
   inhibitors (-): D-Erythritol 1-phosphate
   cofactors: Mg2+
9. NADP+ + 2-C-Methyl-D-erythritol 4-phosphate <-> H+ + NADPH + 1-Deoxy-D-xylulose 5-phosphate
   1-deoxy-D-xylulose-5-phosphate reductoisomerase (EC 1.1.1.267): Escherichia coli dxr (P45568)
   inhibitors (-): (4S,5R)-3-Oxo-4,5-dihydroxyhex-6-yl phosphate; 1,1,1-Trifluoro-1-deoxy-D-xylulose 5-phosphate; 1,1-Difluoro-1-deoxy-D-xylulose 5-phosphate
   cofactors: Co2+; CoCl2; Magnesium chloride; Mg2+; Mn2+; MnCl2
10. trans,trans-Farnesyl diphosphate + Protein cysteine <-> Diphosphate + S-Farnesyl protein
   protein farnesyltransferase (EC 2.5.1.58): Rattus norvegicus Fntb (Q02293), Fnta (Q04631)
   cofactors: Mg2+; Mn2+
11. beta-Carotene <-> Echinenone
12. beta-Carotene <-> Zeaxanthin
13. Acceptor + beta-Carotene <-> H+ + Reduced acceptor + gamma-Carotene
14. ATP + Mevalonate <-> ADP + Mevalonate 5-phosphate
   mevalonate kinase (EC 2.7.1.36): Homo sapiens MVK (Q03426); Methanocaldococcus jannaschii; Rattus norvegicus Mvk (P17256); Staphylococcus aureus mvaK1 (Q9FD85)
   inhibitors (-): Adenosine 5'-O-[S-(acetamidoproxyl)-3-thiotriphosphate]; trans,trans-Farnesyl diphosphate
   cofactors: Farnesyl thiodiphosphate; Mg2+; Mn2+; trans,trans-Farnesyl diphosphate
15. 2 NAD+ + Coenzyme A + Mevalonate <-> 2 NADH + 2 H+ + 3-Hydroxy-3-methylglutaryl-CoA
   hydroxymethylglutaryl-CoA reductase (EC 1.1.1.88): Pseudomonas mevalonii mvaA (P13702)
   hydroxymethylglutaryl-CoA reductase (NADPH) (EC 1.1.1.34): Pseudomonas mevalonii
   inhibitors (-): 2-Hydroxybutyrate; 3-Hydroxy-3-methylglutarate; 3-Hydroxybutyrate; Acetoacetate; Lovastatin
16. Vitamin K epoxide + Gla protein <-> Gla protein precursor + Reduced vitamin K
17. 2 S-Adenosyl-L-methionine + Desmosterol <-> 2 S-Adenosyl-L-homocysteine + Phytosterol
   sterol 24-C-methyltransferase (EC 2.1.1.41): Glycine max Q43445
18. S-Adenosyl-L-methionine + Protein C-terminal S-farnesyl-L-cysteine <-> S-Adenosyl-L-homocysteine + Protein C-terminal S-farnesyl-L-cysteine methyl ester
19. S-Adenosyl-L-methionine + Desmosterol <-> S-Adenosyl-L-homocysteine + Ergosta-5,7,22,24(28)-tetraen-3beta-ol
20. Vitamin K <-> Vitamin K epoxide
21. Diphosphate + Vitamin K <-> H+ + Phytyl diphosphate + RING
22. NADH + H+ + Vitamin K <-> NAD+ + Reduced vitamin K
23. (S)-2,3-Epoxysqualene <-> Cycloartenol
24. (S)-2,3-Epoxysqualene <-> Lanosterol
   lanosterol synthase (EC 5.4.99.7): Bos taurus LSS (P84466); Mus musculus Lss (Q8BLN5); Rattus norvegicus Lss (P48450); Saccharomyces cerevisiae ERG7 (P38604)
   inhibitors (-): 2-Aza-2,3-dihydrosqualene; 2-Aza-2,3-dihydrosqualene N-oxide; Bis-N,N-diethylazasqualane; N,N,N-Bis-diethylmethylsqualane; N,N,N-Bis-diethylmethylsqualene; N,N,N-Trimethylazasqualene; N,N-Diethylazasqualane; N,N-Diethylazasqualane N-bis-oxide; N,N-Diethylazasqualane N-oxide; N,N-Diethylazasqualene; N,N-Diethylazasqualene N-bis-oxide; N,N-Diethylazasqualene N-oxide; N,N-Diethyldodecylamine; N,N-Diethyldodecylamine oxide; N,N-Dimethyl-N-(4-methylenebenzophenonyl)amine; N,N-Dimethylazasqualane; N,N-Dimethylazasqualane N-oxide; N,N-Dimethylazasqualene; N,N-Dimethylazasqualene N-oxide; N-(2-Methylenebenzophenonyl)pyridinium bromide; N-(3-Methylenebenzophenonyl)pyridinium bromide; N-(4-Methylenebenzophenonyl)pyridinium bromide; N-methyloxaziridine; Ro48-8071; Squalene N-methylamide; Squalene N-methylimine; Squalene aminalic hydroperoxide; Squalenoid vinyl ether; bis-N,N-Diethylazasqualene; bis-N,N-Diethylazasqualene N-oxide
25. O2 + 5alpha-Cholest-7-en-3beta-ol <-> H2O2 + Cholesta-5,7-dien-3beta-ol
26. 2 NADP+ + Coenzyme A + (R)-Mevalonate <-> 2 H+ + 2 NADPH + 3-Hydroxy-3-methylglutaryl-CoA
   hydroxymethylglutaryl-CoA reductase (NADPH) (EC 1.1.1.34): Arachis hypogaea; Enterococcus faecalis EF_1364 (Q835L3), mvaE (Q9FD70); Homo sapiens HMGCR (P04035); Mesocricetus auratus; Mus musculus Hmgcr (Q01237); Trypanosoma cruzi
   inhibitors (-): Fluvastatin
27. ATP + (R)-Mevalonate <-> ADP + (R)-5-Phosphomevalonate
   mevalonate kinase (EC 2.7.1.36): Arachis hypogaea; Enterococcus faecalis mvk (Q837D9), mvaK1 (Q9FD69)
   cofactors: Mg2+
28. 2 NAD+ + Coenzyme A + (R)-Mevalonate <-> 2 NADH + H+ + 3-Hydroxy-3-methylglutaryl-CoA
29. Ubiquinone + Menaquinone <-> Isopentenyl diphosphate + Geranylgeranyl diphosphate + RING
30. D-Glyceraldehyde 3-phosphate + Pyruvate <-> CO2 + 1-Deoxy-D-xylulose 5-phosphate
   1-deoxy-D-xylulose-5-phosphate synthase (EC 2.2.1.7): Escherichia coli dxs (P77488)
   inhibitors (-): 3-Fluoropyruvate; D-Glyceraldehyde; Methylacetylphosphonate
   cofactors: Thiamine diphosphate
31. Ergosterol <-> Vitamin D2
32. Acceptor + Ergosterol <-> 2 H+ + Reduced acceptor + Ergosta-5,7,22,24(28)-tetraen-3beta-ol
33. Diphosphate + alpha-Tocopherol <-> H+ + Phytyl diphosphate + RING
34. poly-cis-Polyprenyl diphosphate + Isopentenyl diphosphate <-> Diphosphate + Rubber particle
35. Phytoene <-> Hydrogen + Phytofluene
   phytoene desaturase (neurosporene-forming) (EC 1.3.99.28): Rhodobacter capsulatus crtI (P17054)
   inhibitors (-): Diphenylamine
   cofactors: FAD
36. NADP+ + 2-trans,6-trans-Farnesol <-> H+ + NADPH + 2-trans,6-trans-Farnesal
37. H+ + NADPH + O2 + Calcidiol <-> H2O + NADP+ + Calcitriol
   calcidiol 1-monooxygenase (EC 1.14.15.18): Gallus gallus; Homo sapiens CYP27B1 (O15528); Mus musculus Cyp27b1 (O35084); Rattus norvegicus Cyp27b1 (O35132); Sus scrofa Q9XS57
   inhibitors (-): Aminoglutethimide; Ca2+; Metyrapone; Mn2+; Phosphate; Strontium; Vitamin D3
   cofactors: Ferredoxin
38. H2O + Oxidized ferredoxin + Calcidiol <-> O2 + Reduced ferredoxin + Vitamin D3
39. NAD+ + Farnesol <-> NADH + H+ + Farnesal
   alcohol dehydrogenase (EC 1.1.1.1): Arabidopsis thaliana ADH2 (Q96533); Homo sapiens ADH5 (P11766)
   cofactors: Zn2+
40. All-trans-Pentaprenyl diphosphate + Isopentenyl diphosphate <-> Diphosphate + all-trans-Hexaprenyl diphosphate
41. Phytyl diphosphate + Chlorophyllide <-> Diphosphate + Chlorophylls
42. Cholesta-5,7-dien-3beta-ol <-> Vitamin D3
43. Acceptor + Desmosterol <-> Reduced acceptor + 7-Dehydrodesmosterol
44. H2O + Cholesterol-5beta,6beta-epoxide <-> 3beta,5alpha,6beta-Cholestanetriol
45. H2O + Cholesterol-5alpha,6beta-epoxide <-> 3beta,5alpha,6beta-Cholestanetriol
46. 5,6beta-Epoxy-5beta-cholestane <-> 5alpha-Cholestan-5,6beta-diol
47. 5,6beta-Epoxy-5alpha-cholestane <-> 5alpha-Cholestan-5,6beta-diol
48. ATP + 4-(Cytidine 5'-diphospho)-2-C-methyl-D-erythritol <-> ADP + 2-Phospho-4-(cytidine 5'-diphospho)-2-C-methyl-D-erythritol
49. Zeaxanthin <-> Violaxanthin
50. Reduced acceptor + 7-Dehydrodesmosterol <-> Acceptor + 5alpha-Cholesta-7,24-dien-3beta-ol
51. O2 + Reduced acceptor + Neurosporene <-> 2 H2O + Acceptor + Lycopene
52. Coenzyme A + 3-Hydroxy-3-methylglutaryl-CoA <-> H2O + Acetyl-CoA + Acetoacetyl-CoA
   hydroxymethylglutaryl-CoA synthase (EC 2.3.3.10): Enterococcus faecalis mvaS (Q9FD71); Gallus gallus HMGCS1 (P23228); Mus musculus Hmgcs2 (P54869)
   inhibitors (-): Acetyldithio-CoA
53. Cycloartenol <-> Zymosterol
54. H+ + NADPH + Lanosterol <-> NADP+ + 24,25-Dihydrolanosterol
55. H+ + NADPH + O2 + Lanosterol <-> NADP+ + Formate + 14-Demethyllanosterol
56. ATP + (R)-5-Phosphomevalonate <-> ADP + (R)-5-Diphosphomevalonate
   phosphomevalonate kinase (EC 2.7.4.2): Arachis hypogaea; Enterococcus faecalis EF_0902 (Q837E1); Hevea brasiliensis; Homo sapiens PMVK (Q15126); Sulfolobus solfataricus SSO2988 (Q97UL6)
57. 5 Isopentenyl diphosphate + trans,trans-Farnesyl diphosphate <-> 5 Diphosphate + all-trans-Octaprenyl diphosphate
   all-trans-octaprenyl-diphosphate synthase (EC 2.5.1.90): Escherichia coli ispB (P0AD57)
58. Isopentenyl diphosphate + trans,trans-Farnesyl diphosphate <-> Diphosphate + Geranylgeranyl diphosphate
   geranylgeranyl diphosphate synthase (EC 2.5.1.29): Geobacillus stearothermophilus Q08291; Homo sapiens GGPS1 (O95749); Saccharomyces cerevisiae BTS1 (Q12051); Thermococcus kodakaraensis
   inhibitors (-): BPH-364; BPH-608; BPH-628; BPH-629; BPH-675; BPH-676; Minodronate; Zoledronate
59. Dimethylallyl diphosphate + Isopentenyl diphosphate <-> Diphosphate + Geranyl diphosphate
   dimethylallyltranstransferase (EC 2.5.1.1): Abies grandis; Micrococcus luteus; Rattus norvegicus Fdps (P05369); Vitis vinifera
   (2E,6E)-farnesyl diphosphate synthase (EC 2.5.1.10): Artemisia tridentata subsp. spiciformis FDS-1 (Q7XYS9), FDS-2 (Q7XYT0); Escherichia coli ispA (P22939)
   geranylgeranyl diphosphate synthase (EC 2.5.1.29): Thermococcus kodakaraensis
   cofactors: Mg2+
60. 4 Isopentenyl diphosphate + trans,trans-Farnesyl diphosphate <-> 4 Diphosphate + All-trans-Heptaprenyl diphosphate
   heptaprenyl diphosphate synthase (EC 2.5.1.30): Bacillus subtilis hepS (P31112), hepT (P31114)
61. Isopentenyl diphosphate <-> Dimethylallyl diphosphate
   isopentenyl-diphosphate Delta-isomerase (EC 5.3.3.2): Cinchona robusta; Escherichia coli idi (Q46822); Homo sapiens IDI1 (Q13907), IDI2 (Q9BXS1); Staphylococcus aureus fni (P58052); Streptomyces sp. fni (Q9KWG2); Sulfolobus shibatae fni (P61615)
   inhibitors (-): 5-deazaFMN
   cofactors: Mg2+; Mn2+; NADH; NADPH; Riboflavin-5-phosphate
62. Isopentenyl diphosphate + all-trans-Hexaprenyl diphosphate <-> Diphosphate + All-trans-Heptaprenyl diphosphate
63. Isopentenyl diphosphate + Geranyl diphosphate <-> Diphosphate + trans,trans-Farnesyl diphosphate
   dimethylallyltranstransferase (EC 2.5.1.1): Homo sapiens FDPS (P14324)
   (2E,6E)-farnesyl diphosphate synthase (EC 2.5.1.10): Abies grandis; Artemisia tridentata subsp. spiciformis FDS-1 (Q7XYS9), FDS-2 (Q7XYT0); Cucurbita sp.; Escherichia coli ispA (P22939); Geobacillus stearothermophilus Q08291; Rattus norvegicus Fdps (P05369); Saccharomyces cerevisiae BTS1 (Q12051)
   geranylgeranyl diphosphate synthase (EC 2.5.1.29): Thermococcus kodakaraensis
   activators (+): Mg2+; Mn2+
   cofactors: Mg2+
64. 2 Geranylgeranyl diphosphate <-> H+ + Diphosphate + Prephytoene diphosphate
   phytoene synthase (EC 2.5.1.32): Capsicum annuum PSY1 (P37272)
   cofactors: Mn2+
65. H+ + 3 NADPH + Geranylgeranyl diphosphate <-> 3 NADP+ + Phytyl diphosphate
66. Acceptor + Phytofluene <-> Reduced acceptor + Hydrogen + zeta-Carotene
67. Phytofluene <-> zeta-Carotene
68. 2-Phospho-4-(cytidine 5'-diphospho)-2-C-methyl-D-erythritol <-> CMP + 2-C-Methyl-D-erythritol 2,4-cyclodiphosphate
   2-C-methyl-D-erythritol 2,4-cyclodiphosphate synthase (EC 4.6.1.12): Arabidopsis thaliana ISPF (Q9CAK8); Escherichia coli ispF (P62617); Mycobacterium tuberculosis ispF (P9WKG5); Plasmodium falciparum IspF (P62369)
   inhibitors (-): (2Z)-2-(3,5-Dibromo-4-hydroxybenzylidene)-5,7-dimethyl-3-oxo-2,3-dihydro-5H-[1,3]thiazolo[3,2-a]pyrimidine-6-carboxylic acid; (2Z)-2-(3,5-Dibromo-4-hydroxybenzylidene)-7-methyl-3-oxo-5-(2-thienyl)-2,3-dihydro-5H-[1,3]thiazolo[3,2-a]pyrimidine-6-carboxylic acid; (R)-Ethyl-(2Z)-5-(1-benzofuran-2-yl)-2-(3,5-dibromo-4-hydroxybenzylidene)-7-methyl-3-oxo-2,3-dihydro-5H-[1,3]thiazolo[3,2-a]pyrimidine-6-carboxylate; (S)-Ethyl-(2Z)-5-(1-benzofuran-2-yl)-2-(3,5-dibromo-4-hydroxybenzylidene)-7-methyl-3-oxo-2,3-dihydro-5H-[1,3]thiazolo[3,2-a]pyrimidine-6-carboxylate; Benzyl (2Z)-2-(3,5-dibromo-4-hydroxybenzylidene)-7-methyl-3-oxo-5-(2-thienyl)-2,3-dihydro-5H-[1,3]thiazolo[3,2-a]pyrimidine-6-carboxylate; Ethyl (2Z)-2-(3,5-dibromo-4-hydroxybenzylidene)-7-methyl-3-oxo-5-(2-thienyl)-2,3-dihydro-5H-[1,3]thiazolo[3,2-a]pyrimidine-6-carboxylate; Ethyl (2Z)-2-(3,5-difluoro-4-hydroxybenzylidene)-7-methyl-3-oxo-5-(2-thienyl)-2,3-dihydro-5H-[1,3]thiazolo[3,2-a]pyrimidine-6-carboxylate; Ethyl (2Z)-2-(3-bromo-4-hydroxybenzylidene)-7-methyl-3-oxo-5-(2-thienyl)-2,3-dihydro-5H-[1,3]thiazolo[3,2-a]pyrimidine-6-carboxylate; Ethyl-(2Z)-2-(3,5-dibromo-4-hydroxybenzylidene)-5-(4-methoxyphenyl)-7-methyl-3-oxo-2,3-dihydro-5H-[1,3]thiazolo[3,2-a]pyrimidine-6-carboxylate; Ethyl-(2Z)-5-(1-benzofuran-2-yl)-2-(3,5-dibromo-4-hydroxybenzylidene)-7-methyl-3-oxo-2,3-dihydro-5H-[1,3]thiazolo[3,2-a]pyrimidine-6-carboxylate; Ethyl-(2Z)-5-(1-benzofuran-2-yl)-2-(3,5-dichloro-4-hydroxybenzylidene)-7-methyl-3-oxo-2,3-dihydro-5H-[1,3]thiazolo[3,2-a]pyrimidine-6-carboxylate
69. Violaxanthin <-> Abscisate
70. Acceptor + Lycopene <-> Reduced acceptor + Hydrogen + alpha-Carotene
71. Acceptor + beta-Zeacarotene <-> Reduced acceptor + Hydrogen + gamma-Carotene
72. H+ + Acceptor + Neurosporene <-> Reduced acceptor + beta-Zeacarotene
73. Lycopene <-> gamma-Carotene
74. 2 Acetyl-CoA <-> Coenzyme A + Acetoacetyl-CoA
   acetyl-CoA C-acetyltransferase (EC 2.3.1.9): Arabidopsis thaliana PED1 (Q56WD9); Candida tropicalis PACTA (Q12598); Clostridium acetobutylicum thlA (P45359); Enterococcus faecalis EF_1364 (Q835L3), mvaE (Q9FD70); Helianthus annuus; Homo sapiens ACAT1 (P24752); Rattus norvegicus Acat1 (P17764), Acat2 (Q5XI22); Rhizobium sp. (Cicer); Sus scrofa LCTHIO (Q9TUF6); Thermus thermophilus; Zoogloea ramigera
   acetyl-CoA C-acyltransferase (EC 2.3.1.16): Candida tropicalis P33290; Escherichia coli fadA (P21151), fadB (P21177); Helianthus annuus; Mycobacterium tuberculosis fadA5 (I6XHI4), fadA6 (I6XHJ3); Rattus norvegicus Acaa1b (P07871), Scp2 (P11915), Acaa2 (P13437), Acaa1a (P21775)
   [acyl-carrier-protein] S-acetyltransferase (EC 2.3.1.38): Streptomyces collinus
   activators (+): K+; KCl; NaCl
   cofactors: Mg2+
75. H+ + NADPH + 24,25-Dihydrolanosterol <-> NADP+ + 4alpha-Methylcholesta-8-en-3beta-ol
76. 6 H+ + 6 NADPH + 6 O2 + 14-Demethyllanosterol <-> 8 H2O + 6 NADP+ + 2 CO2 + Zymosterol
77. 14-Demethyllanosterol <-> 4alpha-Methylcholesta-8-en-3beta-ol
78. ATP + (R)-5-Diphosphomevalonate <-> ADP + Phosphate + CO2 + Isopentenyl diphosphate
   diphosphomevalonate decarboxylase (EC 4.1.1.33): Arachis hypogaea; Hevea brasiliensis HbPMD (A9ZN03); Homo sapiens MVD (P53602); Rattus norvegicus Mvd (Q62967); Saccharomyces cerevisiae MVD1 (P32377)
   activators (+): Mg2+
   cofactors: Mg2+
79. Dimethylallyl diphosphate <-> Diphosphate + Isoprene
   isoprene synthase (EC 4.2.3.27): Pueraria montana
80. H2O + NADP+ + Dimethylallyl diphosphate <-> H+ + NADPH + 1-Hydroxy-2-methyl-2-butenyl 4-diphosphate
81. 2 trans,trans-Farnesyl diphosphate <-> H+ + Diphosphate + Presqualene diphosphate
   4,4'-diapophytoene synthase (EC 2.5.1.96): Staphylococcus aureus crtM (Q2FV59)
   cofactors: Mg2+
82. H+ + NADPH + Prephytoene diphosphate <-> NADP+ + Diphosphate + cis-Phytoene
83. zeta-Carotene <-> Hydrogen + Neurosporene
   phytoene desaturase (neurosporene-forming) (EC 1.3.99.28): Rhodobacter capsulatus crtI (P17054)
   cofactors: FAD
84. 2 H+ + 2-C-Methyl-D-erythritol 2,4-cyclodiphosphate <-> H2O + 1-Hydroxy-2-methyl-2-butenyl 4-diphosphate
85. 4alpha-Methylcholesta-8-en-3beta-ol <-> Methostenol
86. H+ + NADPH + 1-Hydroxy-2-methyl-2-butenyl 4-diphosphate <-> H2O + NADP+ + Isopentenyl diphosphate
87. 2 H+ + 1-Hydroxy-2-methyl-2-butenyl 4-diphosphate <-> H2O + Isopentenyl diphosphate
88. H+ + NADPH + Presqualene diphosphate <-> NADP+ + Diphosphate + Squalene

Pathway: Terpenoid backbone biosynthesis (SABIO-RK).
Class: Metabolism of Terpenoids and Polyketides